Relations of Homo sapiens LINC01037 in Comparative Toxicogenomics Database, through Pathway Commons

LINC01037 is affected by aflatoxin B1 [PMID 30157460].